# Beta-catenin destruction core complex, Apc2-Axin1-Gsk3a variant
Organism: Mus musculus
Complex Portal accession: CPX-456

Phosphorylates cytoplasmic beta-catenin (Ctnnb1, Q02248) in the absence of WNT-signalling, thus positively controlling its continuous proteasome-mediated degradation. Csnk1a1 phosphorylates Ctnnb1 on Ser-45 and primes successive phosphorylation of Thr-41, Ser-37, and Ser-33 by GSK3. Phosphorylation of Ctnnb1 promotes its subsequent ubiquitination which targets the protein for degradation by the proteasome. Without Wnt, Axin is also phosphorylated by GSK3, and thereby kept in an active, open conformation for beta-catenin binding and degradation. Upon Wnt stimulation, the ternary Wnt-Fz-Lrp6 complex is formed and recruits the scaffold protein Dvl and the beta-catenin destruction complex. As a result, GSK3 is inhibited, Ctnnb1 is not ubiquitinated and accumulates in the nucleus, where it acts as a coactivator for transcription factors of the Tcf/Lef family, leading to activation of Wnt responsive genes. Gsk3a is normally excluded from the nucleus and appears to only accumulate there, and regulate Ctnnb1 levels, following activation of calpain in response to calcium levels.

Properties: Axin serves as scaffold of this complex and binds directly to all complex components.

Gene Ontology: protein serine/threonine kinase activity (GO:0004674); proteasome-mediated ubiquitin-dependent protein catabolic process (GO:0043161); beta-catenin binding (GO:0008013); beta-catenin destruction complex (GO:0030877)

Components:
1. Axin1 (Axin-1, UniProt O35625), 1 copy
2. Gsk3a (Glycogen synthase kinase-3 alpha, UniProt Q2NL51), 1 copy
3. Csnk1a1 (Casein kinase I isoform alpha, UniProt Q8BK63)
4. Apc2 (Adenomatous polyposis coli protein 2, UniProt Q9Z1K7)

EC: 2.7.11.26, 2.7.11.1
Rhea reactions: RHEA:17989, RHEA:46608
Evidence: biological system reconstruction evidence based on inference from background scientific knowledge used in manual assertion (ECO:0005547)
References: PMID 25200911, PMID 23169527